A compound

## Properties
- Formula: C45H70N7O19P3S
- Exact mass: 1137.3660
- Mol weight: 1138.06

## Reactions
- 7beta-Hydroxy-3-oxochol-24-oyl-CoA + NAD+ <=> this compound + NADH + H+ (R12111, EC 1.3.1.116)

Name of this compound: 7beta-Hydroxy-3-oxochol-4-en-24-oyl-CoA
KEGG compound C21912
